One subsystem of Parageobacillus thermoglucosidasius NCIMB 11955 genome-scale model (BioModels BIOMD0000001084), a genome-scale metabolic model of Parageobacillus thermoglucosidasius: 2 reactions and 2 genes.

reaction | equation | compartment | EC | gene rule | PMID
chorismate pyruvate-lyase (amino-accepting | H2O + Pyruvate + H+ + Anthranilate => Ammonium + Chorismate | cytosol | 4.1.3.27 | RTMO02969 or RTMO03788 | -
Chorismate pyruvate-lyase (amino-accepting) | Chorismate + L-Glutamine => Pyruvate + L-Glutamate + H+ + Anthranilate | cytosol | 4.1.3.27 | RTMO02969 or RTMO03788 | -

Genes: RTMO02969, RTMO03788

Subsystem: 00405 - Phenazine biosynthesis